Curated chemical-gene interactions, Comparative Toxicogenomics Database
Organism: Homo sapiens

The compound results in decreased expression of protein:
- CCND1, CCNE1 (PMID 15246556)

Interactions in context:
- the compound results in decreased expression of and results in decreased phosphorylation of RB1 protein (PMID 15246556)

Compound: hypsiziprenol A9 (MeSH C489023)
